Organism: Prochlorococcus marinus (strain NATL2A)

Sub-pathway: L-seryl-tRNA(Sec) from L-serine and tRNA(Sec)
Step 1 of 1: Serine--tRNA ligase, gene serS (PMN2A_0807), UniProt Q46JN0, EC 6.1.1.11
  tRNA(Ser) + L-serine + ATP = L-seryl-tRNA(Ser) + AMP + diphosphate + H(+) [RHEA:12292]
  tRNA(Sec) + L-serine + ATP = L-seryl-tRNA(Sec) + AMP + diphosphate + H(+) [RHEA:42580]
  Location: Cytoplasm
  Function: Catalyzes the attachment of serine to tRNA(Ser). Is also able to aminoacylate tRNA(Sec) with serine, to form the misacylated tRNA L-seryl-tRNA(Sec), which will be further converted into selenocysteinyl-tRNA(Sec).
  Evidence for the pathway: by sequence model

Pathway: selenocysteinyl-tRNA(Sec) biosynthesis (aminoacyl-trna biosynthesis) in Prochlorococcus marinus (strain NATL2A).
